adgrl3.1 (ZFIN:ZDB-GENE-030131-7856)
GO-CAM causal activity model. Organism: Danio rerio.

Annotated activities:
- adgrl3.1 acts causally upstream of or within cellular response to estrogen stimulus [direct assay: PMID 18618001]
- adgrl3.1 acts causally upstream of or within locomotory behavior [mutant phenotype: PMID 22508465]